Pralidoxime Compounds
Chlorocebus aethiops, Comparative Toxicogenomics Database, MeSH D011220

Interactions in context:
- Pralidoxime Compounds inhibits the reaction [cyclohexyl methylphosphonofluoridate results in decreased activity of ACHE protein] (PMID 18555982)
- Pralidoxime Compounds inhibits the reaction [S-(N,N-diethylaminoethyl) isobutyl methylphosphothiolate results in decreased activity of ACHE protein] (PMID 18555982)
- Pralidoxime Compounds inhibits the reaction [Soman results in decreased activity of ACHE protein] (PMID 18555982)
